Organism: Acinetobacter baumannii (strain ATCC 17978 / DSM 105126 / CIP 53.77 / LMG 1025 / NCDC KC755 / 5377)

Sub-pathway: malonyl-CoA from acetyl-CoA
Step 1 of 1: Acetyl-coenzyme A carboxylase carboxyl transferase subunit alpha, gene accA (A1S_0608), UniProt A3M2B3, EC 2.1.3.15
  N(6)-carboxybiotinyl-L-lysyl-[protein] + acetyl-CoA = N(6)-biotinyl-L-lysyl-[protein] + malonyl-CoA [RHEA:54728]
  Location: Cytoplasm
  Function: Component of the acetyl coenzyme A carboxylase (ACC) complex. First, biotin carboxylase catalyzes the carboxylation of biotin on its carrier protein (BCCP) and then the CO(2) group is transferred by the carboxyltransferase to acetyl-CoA to form malonyl-CoA.
  Evidence for the pathway: by sequence model
Step 1 of 1: Acetyl-coenzyme A carboxylase carboxyl transferase subunit beta, gene accD (A1S_2869), UniProt A3M8N1, EC 2.1.3.15
  N(6)-carboxybiotinyl-L-lysyl-[protein] + acetyl-CoA = N(6)-biotinyl-L-lysyl-[protein] + malonyl-CoA [RHEA:54728]
  Cofactors: Zn(2+)
  Location: Cytoplasm
  Evidence for the pathway: by sequence model

Pathway: malonyl-CoA biosynthesis (lipid metabolism) in Acinetobacter baumannii (strain ATCC 17978 / DSM 105126 / CIP 53.77 / LMG 1025 / NCDC KC755 / 5377).
